MNXR200408: proline--tRNA ligase

Reaction: L-alanine + ATP + a tRNAPro = diphosphate + an L-alanyl-[tRNAPro] + AMP
Not balanced or not checked.
Compounds:
- L-alanine (MNXM1105732; chebi:57972), C3H7NO2, charge 0, SMILES C[C@H]([NH3+])C(=O)[O-]
- ATP (MNXM3; chebi:30616), C10H12N5O13P3, charge -4, SMILES NC1=NC=NC2=C1N=CN2[C@@H]1O[C@H](COP(=O)([O-])OP(=O)([O-])OP(=O)([O-])[O-])[C@@H](O)[C@H]1O
- a tRNAPro (MNXM90667; metacycM:PRO-tRNAs), C28H34N11O21P3*, charge -3, SMILES [*]OP(=O)([O-])OC[C@H]1O[C@@H](N2C=CC(N)=NC2=O)[C@H](O)[C@@H]1OP(=O)([O-])OC[C@H]1O[C@@H](N2C=CC(N)=NC2=O)[C@H](O)[C@@H]1OP(=O)([O-])OC[C@H]1O[C@@H](N2C=NC3=C(N)N=CN=C32)[C@H](O)[C@@H]1O
- diphosphate (MNXM11; chebi:33019), HO7P2, charge -3, SMILES [H]OP(=O)([O-])OP(=O)([O-])[O-]
- an L-alanyl-[tRNAPro] (MNXM162942; metacycM:Ala-tRNA-Pro), C31H40N12O22P3*, charge -2, SMILES [*]OP(=O)([O-])OC[C@H]1O[C@@H](N2C=CC(N)=NC2=O)[C@H](O)[C@@H]1OP(=O)([O-])OC[C@H]1O[C@@H](N2C=CC(N)=NC2=O)[C@H](O)[C@@H]1OP(=O)([O-])OC[C@H]1O[C@@H](N2C=NC3=C(N)N=CN=C32)[C@H](OC(=O)[C@H](C)[NH3+])[C@@H]1O
- AMP (MNXM728294; chebi:456215), C10H12N5O7P, charge -2, SMILES NC1=NC=NC2=C1N=CN2[C@@H]1O[C@H](COP(=O)([O-])[O-])[C@@H](O)[C@H]1O
EC numbers: 6.1.1.15 (proline--tRNA ligase)

The same reaction in each source database:
- MetaCyc RXN-23940: a tRNAPro + L-alanine + ATP => an L-alanyl-[tRNAPro] + AMP + diphosphate
